Septin11 (MGI:MGI:1277214)
Organism: Mus musculus
Type: Gene Ontology causal activity model

Annotated activities:
- Septin11 has protein binding; input Septin7; occurs in cerebral cortex neuron [PMID 24113571]